MNXR132648: Pyridoxal:oxygen 4-oxidoreductase

Reaction: superoxide + 4-pyridoxate = pyridoxal + O2 + H2O
Not balanced or not checked.
EC numbers: 1.2.3.1 (aldehyde oxidase); 1.2.3.8 (pyridoxal oxidase)

The same reaction in each source database:
- SABIO-RK 1821: H2O + O2 + Pyridoxal = O2.- + 4-Pyridoxate
- ModelSEED rxn01250 (Pyridoxal:oxygen 4-oxidoreductase): H2O + O2 + Pyridoxal = 3 H+ + O2- + 4-Pyridoxate
